Organism: Glycine max (Soybean) (Glycine hispida)

Member: Chalcone--flavanone isomerase 1, gene CHI1, UniProt O81980, EC 5.5.1.6
  a chalcone = a flavanone.
Member: Chalcone--flavanone isomerase 1A, gene CHI1A, UniProt Q93XE6, EC 5.5.1.6
  a chalcone = a flavanone.
  Function: Catalyzes the intramolecular cyclization of bicyclic chalcones into tricyclic (S)-flavanones. Responsible for the isomerization of 4,2',4',6'-tetrahydroxychalcone (also termed chalcone) into naringenin.
Member: Chalcone--flavanone isomerase 1B-1, gene CHI1B1, UniProt Q53B75, EC 5.5.1.6
  a chalcone = a flavanone.
  Function: Catalyzes the intramolecular cyclization of bicyclic chalcones into tricyclic (S)-flavanones. Responsible for the isomerization of 4,2',4',6'-tetrahydroxychalcone (also termed chalcone) into naringenin (By similarity).
Member: Chalcone--flavanone isomerase 1B-2, gene CHI1B2, UniProt Q53B70, EC 5.5.1.6
  a chalcone = a flavanone.
Member: Chalcone--flavanone isomerase 2-A, gene CHI2-A, UniProt Q53B74, EC 5.5.1.6
  a chalcone = a flavanone.
Member: Chalcone--flavanone isomerase 2-B, gene CHI2-B, UniProt A7ISP5, EC 5.5.1.6
  a chalcone = a flavanone.
Member: Chalcone--flavanone isomerase 3, gene CHI3, UniProt A7ISP6, EC 5.5.1.6
  a chalcone = a flavanone.
  Function: Catalyzes the intramolecular cyclization of bicyclic chalcones into tricyclic (S)-flavanones. Responsible for the isomerization of 4,2',4',6'-tetrahydroxychalcone (also termed chalcone) into naringenin (By similarity).
Member: Chalcone synthase 1, gene CHS1, UniProt P24826, EC 2.3.1.74
  (E)-4-coumaroyl-CoA + 3 malonyl-CoA + 3 H(+) = 2',4,4',6'-tetrahydroxychalcone + 3 CO2 + 4 CoA [RHEA:11128]
Member: Chalcone synthase 2, gene CHS2, UniProt P17957, EC 2.3.1.74
  (E)-4-coumaroyl-CoA + 3 malonyl-CoA + 3 H(+) = 2',4,4',6'-tetrahydroxychalcone + 3 CO2 + 4 CoA [RHEA:11128]
  Function: The primary product of this enzyme is 4,2',4',6'-tetrahydroxychalcone (also termed naringenin-chalcone or chalcone) which can under specific conditions spontaneously isomerize into naringenin.
Member: Chalcone synthase 3, gene CHS3, UniProt P19168, EC 2.3.1.74
  (E)-4-coumaroyl-CoA + 3 malonyl-CoA + 3 H(+) = 2',4,4',6'-tetrahydroxychalcone + 3 CO2 + 4 CoA [RHEA:11128]
Member: Chalcone synthase 5, gene CHS5, UniProt P48406, EC 2.3.1.74
  (E)-4-coumaroyl-CoA + 3 malonyl-CoA + 3 H(+) = 2',4,4',6'-tetrahydroxychalcone + 3 CO2 + 4 CoA [RHEA:11128]
  Function: The primary product of this enzyme is 4,2',4',6'-tetrahydroxychalcone (also termed naringenin-chalcone or chalcone) which can under specific conditions spontaneously isomerize into naringenin.
Member: Chalcone synthase 6, gene CHS6, UniProt P30080, EC 2.3.1.74
  (E)-4-coumaroyl-CoA + 3 malonyl-CoA + 3 H(+) = 2',4,4',6'-tetrahydroxychalcone + 3 CO2 + 4 CoA [RHEA:11128]
Member: Chalcone synthase 7, gene CHS7, UniProt P30081, EC 2.3.1.74
  (E)-4-coumaroyl-CoA + 3 malonyl-CoA + 3 H(+) = 2',4,4',6'-tetrahydroxychalcone + 3 CO2 + 4 CoA [RHEA:11128]
  Function: The primary product of this enzyme is 4,2',4',6'-tetrahydroxychalcone (also termed naringenin-chalcone or chalcone) which can under specific conditions spontaneously isomerize into naringenin.
Member: Cytochrome P450 93B16, gene CYP93B16, UniProt E9KBR8, EC 1.14.19.76
  a flavanone + reduced [NADPH--hemoprotein reductase] + O2 => a flavone + oxidized [NADPH--hemoprotein reductase] + 2 H2O + H(+) [RHEA:57680] PMID:20132953
  Cofactors: heme
  Location: Membrane; Single-pass membrane protein
  Evidence for the pathway: curator inference
Member: 2-hydroxyisoflavanone dehydratase, gene HIDH (Glyma01g45020), UniProt Q5NUF3, EC 3.1.1.1, 4.2.1.105
  (2R,3S)-2,4',7-trihydroxyisoflavanone = daidzein + H2O + H(+) [RHEA:16445] PMID:15734910
  2-hydroxy-2,3-dihydrogenistein = genistein + H2O + H(+) [RHEA:36803] PMID:15734910
  a carboxylic ester + H2O = an alcohol + a carboxylate + H(+) [RHEA:21164] PMID:15734910
  Function: Dehydratase that mediates the biosynthesis of isoflavonoids. Can use both 4'-hydroxylated and 4'-methoxylated 2-hydroxyisoflavanones as substrates. Also has a slight carboxylesterase activity toward p-nitrophenyl butyrate.

Pathway: flavonoid biosynthesis (secondary metabolite biosynthesis) in Glycine max (Soybean) (Glycine hispida).
